Tuba1a mouse PMID:20037577
Organism: Mus musculus
Type: Gene Ontology causal activity model
Gene products: Tuba1a

Activities:
1. activity of Tuba1a [direct assay: PMID 20037577]
   part of: response to tumor necrosis factor [PMID 20037577]
2. activity of Tuba1a [direct assay: PMID 20037577]
   part of: response to L-glutamate [PMID 20037577]
3. protein binding, enabled by Tuba1a [physical interaction: PMID 20037577]